MNXR203898: reaction in the MetaNetX namespace

Reaction: 2-hydroxy S-ibuprofen-glucuronide (MNXM1560260) [side 1] + H(+) (MNXM1) [side 1] + ADP (MNXM40333) [side 1] + phosphate (MNXM9) [side 1] = 2-hydroxy S-ibuprofen-glucuronide (MNXM1560260) [side 2] + ATP (MNXM3) [side 1] + H2O (WATER) [side 1]
Mass and charge balanced. Transport between compartments.
Compounds:
- 2-hydroxy S-ibuprofen-glucuronide (MNXM1560260; vmhM:2hibupglu_S), C19H25O9, charge -1, SMILES CC(C(=O)OC1OC(C(=O)[O-])C(O)C(O)C1O)C1=CC=C(CC(C)(C)O)C=C1
- H(+) (MNXM1; mnx:PROTON), H, charge 1, SMILES [H+]
- ADP (MNXM40333; chebi:456216), C10H12N5O10P2, charge -3, SMILES NC1=NC=NC2=C1N=CN2[C@@H]1O[C@H](COP(=O)([O-])OP(=O)([O-])[O-])[C@@H](O)[C@H]1O
- phosphate (MNXM9; chebi:43474), HO4P, charge -2, SMILES [H]OP(=O)([O-])[O-]
- ATP (MNXM3; chebi:30616), C10H12N5O13P3, charge -4, SMILES NC1=NC=NC2=C1N=CN2[C@@H]1O[C@H](COP(=O)([O-])OP(=O)([O-])OP(=O)([O-])[O-])[C@@H](O)[C@H]1O
- H2O (WATER; mnx:WATER), H2O, charge 0, SMILES [H]O[H]

The same reaction in each source database:
- VMH 2HIBUPGLU_Sabc: Water [cytosol] + ATP [cytosol] + 2-hydroxy S-ibuprofen-glucuronide [extracellular] => h [cytosol] + ADP [cytosol] + hydrogenphosphate [cytosol] + 2-hydroxy S-ibuprofen-glucuronide [cytosol]
